Curated chemical-gene interactions, Comparative Toxicogenomics Database
Organism: Danio rerio

Effects on cell and tissue processes:
- [[Cadmium co-treated with [Polypropylenes results in increased abundance of Microplastics]] affects metabolic process] which results in increased abundance of the compound, in Intestines (PMID 39288879)

Compound: 1,14-tetradecanedioic acid (MeSH C441251)
